A mathematical model


Species
- Spt: symbol species_0; initial 0; UniProt A0A0H3C7E9 spt. AKA Serine palmitoyltransferase, SPT, spt
- Palmitoyl-CoA: symbol species_1; initial 0
- L-Serine: symbol species_2; initial 0; CHEBI:17115
- Acyl-CoA: symbol species_3; initial 0
- CerR: symbol species_4; initial 0; UniProt A0A0H3C8X7 cerR
- CoA: symbol species_5; initial 0; CHEBI:15346
- N-acyl-sphinganine: symbol species_6; initial 0
- Palmitic acid: symbol species_7; initial 0
- 3-ketosphinganine: symbol species_8; initial 0
- Long-chain FA-CoA Ligase: symbol species_9; initial 0; UniProt A0A0H3C6D9
- bCerS: symbol species_10; initial 0; UniProt A0A0H3C8X0 bcerS
- N-acyl-3-oxosphinganine: symbol species_11; initial 0

Reactions
1. d0245 (biochemical reaction): N-acyl-3-oxosphinganine => N-acyl-sphinganine
   catalyst: CerR
   rhea 70528
   Higher-up classification of reaction from Rhea.
2. e490b (biochemical reaction): 3-ketosphinganine + Acyl-CoA => N-acyl-3-oxosphinganine + CoA
   catalyst: bCerS
   rhea 70360
   Higher-up classification of reaction from Rhea.
3. idc6b2dddd (biochemical reaction): Palmitic acid + CoA => Palmitoyl-CoA
   catalyst: Long-chain FA-CoA Ligase
4. id514f2216 (biochemical reaction): Palmitoyl-CoA + L-Serine => 3-ketosphinganine
   catalyst: Spt
   rhea 14762

This is WP5271 (SBML model, repository egonw/lipidmaps-wp-curation).

Publication: PMID 29863195, PMID 34969973

This pathway depicts the bacterial ceramide synthesis; bacteria are known to produces various groups of sphingolipids. This lipid class holds several physiological functions. In the human microbiome, commensal and pathogenic bacteria use sphingolipids to mimic the inflammatory system of the host.
Several key eukaryotic ceramide synthesis enzymes have no bacterial homologue, which creates a challenge in understanding their biosynthetic pathway(s).
Sphingolipids have only been measured in a few bacterial taxa (e.g. Saccharomyces cerevisiae, Pichia pastoris)[PMID:29863195] and with great variety of acyl chain length and hydroxylation, headgroups, and the saturation degree. All of these variables influence the role of a sphingolipid on the host system and are therefore important to study in different bacteria.
This pathway uses the example of C. Vibriodes (supported by BridgeDb and Ensembl); the publication describing this pathway was originally written for C. crescentus [PMID:34969973]; identifiers for data analysis might be found through the CauloBrowser tool [PMID:26476443].